# CYP2D6-CYP2E1 complex

Organism: Homo sapiens
Source: CORUM
Cell line: microsomes
Purification: bioluminescence resonance energy transfer
Reference: PMID 28904078

Results demonstrate an significant alteration of the catalytic properties of CYP2D6 and CYP2E1 caused by their association. Preincubation of microsomes containing co-incorporated CYP2D6 and CYP2E1 with CYP2D6-specific substrates resulted in considerable time-dependent activation of CYP2D6, which presumably occurs via a slow substrate-induced reorganization of CYP2E1–CYP2D6 hetero-oligomers. Results from luminescence resonance energy transfer (LRET) experiments suggest the existance of CYP2D6-CYP2E1 heterotrimers.

Subunits (2):
- CYP2D6 (cytochrome P450 family 2 subfamily D member 6 (gene/pseudogene)): Cytochrome P450 2D6
- CYP2E1 (cytochrome P450 family 2 subfamily E member 1): Cytochrome P450 2E1

Functions: membrane; xenobiotic catabolic process
